Level of organisation: Individual
Component: process sperm quantity (VT:0002673), action decreased
Component: object sperm (CL:0000019), action morphological change
Component: object fertility (D005298), action decreased
Component: object sperm (CL:0000019), action decreased
Upstream events: Decrease, circulating testosterone levels; Impaired, blood testis barrier; Impaired, Spermatogenesis
Downstream events: decreased, Fertility; Decrease, Reproduction

Name: Decreased sperm quantity or quality in the adult, Decreased fertility
Key event 520, AOP-Wiki

Part of:
- Glucocorticoid Receptor (GR) Mediated Adult Leydig Cell Dysfunction Leading to Decreased Male Fertility (AOP 64, as key event)
- Modulation of Adult Leydig Cell Function Subsequent to Proteomic Alterations in the Adult Leydig Cell (AOP 70, as adverse outcome)
- Modulation of Adult Leydig Cell Function Subsequent to Glucocorticoid Activation (AOP 71, as adverse outcome)
- Adverse Outcome Pathways diagram related to PBDEs associated male reproductive toxicity (AOP 476, as adverse outcome)
- Emerging OPFRS reproductive outcome pathway (AOP 595, as adverse outcome)